MNXR193112: NADH:ubiquinone reductase (H(+)-translocating)

Reaction: 4 PMF (MNXM01) [side 1] + NADH (MNXM10) [side 1] + menaquinone-9 (MNXM1368730) [side 1] + H(+) (MNXM1) [side 1] = 4 PMF (MNXM01) [side 2] + menaquinol-9 (MNXM12234) [side 1] + NAD(+) (MNXM8) [side 1]
Mass and charge balanced. Transport between compartments.
Compounds:
- PMF (MNXM01; mnx:PMF), H, charge 1, SMILES [H+]
- NADH (MNXM10; chebi:57945), C21H27N7O14P2, charge -2, SMILES NC(=O)C1=CN([C@@H]2O[C@H](COP(=O)([O-])OP(=O)([O-])OC[C@H]3O[C@@H](N4C=NC5=C4N=CN=C5N)[C@H](O)[C@@H]3O)[C@@H](O)[C@H]2O)C=CC1
- menaquinone-9 (MNXM1368730; chebi:44147), C56H80O2, charge 0, SMILES CC(C)=CCC/C(C)=C/CC/C(C)=C/CC/C(C)=C/CC/C(C)=C/CC/C(C)=C/CC/C(C)=C/CC/C(C)=C/CC/C(C)=C/CC1=C(C)C(=O)C2=C(C=CC=C2)C1=O
- H(+) (MNXM1; mnx:PROTON), H, charge 1, SMILES [H+]
- menaquinol-9 (MNXM12234; chebi:84541), C56H82O2, charge 0, SMILES CC(C)=CCC/C(C)=C/CC/C(C)=C/CC/C(C)=C/CC/C(C)=C/CC/C(C)=C/CC/C(C)=C/CC/C(C)=C/CC/C(C)=C/CC1=C(C)C(O)=C2C=CC=CC2=C1O
- NAD(+) (MNXM8; chebi:57540), C21H26N7O14P2, charge -1, SMILES NC(=O)C1=CC=C[N+]([C@@H]2O[C@H](COP(=O)([O-])OP(=O)([O-])OC[C@H]3O[C@@H](N4C=NC5=C4N=CN=C5N)[C@H](O)[C@@H]3O)[C@@H](O)[C@H]2O)=C1
EC numbers: 7.1.1.2 (NADH:ubiquinone reductase (H(+)-translocating))

The same reaction in each source database:
- MetaCyc RXN-21415: menaquinone-9 [inside] + 5 H+ [inside] + NADH [inside] => 4 H+ [outside] + menaquinol-9 [inside] + NAD+ [inside]
